Tricarboxylic acid cycle in Francisella tularensis subsp. mediasiatica (strain FSC147)

Class: Carbohydrate metabolism

Sub-pathway: succinate from succinyl-CoA (ligase route)
Step 1 of 1: Succinate--CoA ligase [ADP-forming] subunit beta, gene sucC (FTM_1400), UniProt B2SDM1, EC 6.2.1.5
  succinyl-CoA + ADP + phosphate => succinate + ATP + CoA [RHEA:17661]
  succinyl-CoA + GDP + phosphate => GTP + succinate + CoA [RHEA:22120]
  Cofactors: Mg(2+)
  Function: Succinyl-CoA synthetase functions in the citric acid cycle (TCA), coupling the hydrolysis of succinyl-CoA to the synthesis of either ATP or GTP and thus represents the only step of substrate-level phosphorylation in the TCA. The beta subunit provides nucleotide specificity of the enzyme and binds the substrate succinate, while the binding sites for coenzyme A and phosphate are found in the alpha subunit.
  Evidence for the pathway: by sequence model
